MNXR194818: (S)-hydroxynitrile lyase

Reaction: cyanide (MNXM1107738) + 3,5-Dichlorobenzaldehyde (MNXM1133017) = (2S)-Hydroxy-(3,5-dichlorophenyl)acetonitrile (MNXM1137216)
Not balanced or not checked.
EC numbers: 4.1.2.47 ((S)-hydroxynitrile lyase)

The same reaction in each source database:
- SABIO-RK 15358: Cyanide + 3,5-Dichlorobenzaldehyde = (2S)-Hydroxy-(3,5-dichlorophenyl)acetonitrile
